EC 1.13.11.67: 8'-apo-beta-carotenoid 14',13'-cleaving dioxygenase (BRENDA)
Synonyms: CarT, torulene oxygenase
MetaCyc pathways: neurosporaxanthin biosynthesis

Protein:
- Oryctolagus cuniculus, Rattus norvegicus [Dmitrovskii 1997]
- A0A128A3G4; Candidatus Nitrosotalea devanaterra [Daruwalla 2020]
- carT (A1KQY3); Fusarium fujikuroi [Prado-Cabrero 2007]

Substrates and products:
- enzyme cleaves at the third double bond from the uncycled tail of carotenoids with preference for non-oxygenated tails; Fusarium fujikuroi [Prado-Cabrero 2007]
- no activity with beta-carotene, zeaxanthin, lycopene, retinal, resveratrol and isoeugenol; Candidatus Nitrosotalea devanaterra [Daruwalla 2020]
- 3-hydroxy-beta-apo-12'-carotenal + O2 -> ? (the enzyme cleaves specifically at the C14'-C13' position); Candidatus Nitrosotalea devanaterra [Daruwalla 2020]
- 8'-apo-beta-carotenol + O2 -> 14'-apo-beta-carotenal +; Rattus norvegicus, Oryctolagus cuniculus [Dmitrovskii 1997]
- all-trans-8'-apo-beta-carotenal + O2 -> beta-apo-14'-carotenal + ? (the enzyme cleaves specifically at the C14'-C13' position); Candidatus Nitrosotalea devanaterra [Daruwalla 2020]
- all-trans-beta-apo-8'-carotenol -> 14'-apo-carotenal + ?; Candidatus Nitrosotalea devanaterra [Daruwalla 2020]
- beta-apo-10'-carotenal + O2 -> retinal + ?; Fusarium fujikuroi [Prado-Cabrero 2007]
- beta-apo-10'-carotenal -> 14'-apo-carotenal + ?; Candidatus Nitrosotalea devanaterra [Daruwalla 2020]
- beta-apo-8'-carotenal + O2 -> (2E,4E,6E,8E,10E)-5,9-dimethyl-11-(2,6,6-trimethylcyclohex-1-en-1-yl)undeca-2,4,6,8,10-pentaenal + (2E,4E)-2-methylhepta-2,4-dienedial; Fusarium fujikuroi [Prado-Cabrero 2007]
- beta-apo-8'-lycopenal + O2 -> crocetindial + ? (product: main product); Fusarium fujikuroi [Prado-Cabrero 2007]
- lycopene + O2 -> ? (product: eccentric cleavage close to the end of lycopene); Fusarium fujikuroi [Prado-Cabrero 2007]
- torulene + O2 -> beta-apo-4'-carotenal + 3-methylbut-2-enal; Fusarium fujikuroi [Prado-Cabrero 2007]

Metals and ions:
- Fe2+ (the enzyme contains an iron center); Candidatus Nitrosotalea devanaterra [Daruwalla 2020]

Activators (+):
- detergent detergent is necessary for solubilizing substrates, maximal activity with 0.5% CHAPS or 0.5% sodium cholate; Rattus norvegicus, Oryctolagus cuniculus [Dmitrovskii 1997]
- glutathione thiol-dependent enzyme, decrease of glutathione from 2 to 1 mM decreases activity by 50%; Rattus norvegicus, Oryctolagus cuniculus [Dmitrovskii 1997]

Inhibitors (-):
- 1,10-phenanthroline complete inhibition at 1 mM; Oryctolagus cuniculus, Rattus norvegicus [Dmitrovskii 1997]

KM:
- 0.0182 mM for all-trans-beta-apo-8'-carotenol (at pH 7.0 and 22°C); Candidatus Nitrosotalea devanaterra [Daruwalla 2020]
- 0.0982 mM for all-trans-8'-apo-beta-carotenal (at pH 7.0 and 22°C); Candidatus Nitrosotalea devanaterra [Daruwalla 2020]

kcat:
- 0.0025 s-1 for all-trans-beta-apo-8'-carotenol (at pH 7.0 and 22°C); Candidatus Nitrosotalea devanaterra [Daruwalla 2020]
- 0.11 s-1 for all-trans-8'-apo-beta-carotenal (at pH 7.0 and 22°C); Candidatus Nitrosotalea devanaterra [Daruwalla 2020]

Source tissue:
- intestinal mucosa; Rattus norvegicus, Oryctolagus cuniculus [Dmitrovskii 1997]
- liver; Rattus norvegicus, Oryctolagus cuniculus [Dmitrovskii 1997]

Variants:
- G71D (mutant accumulates torulene instead of the final product of the pathway, neurosporaxanthin); Fusarium fujikuroi [Prado-Cabrero 2007]

Subunits:
- x * 53817, calculated from amino acid sequence; Candidatus Nitrosotalea devanaterra [Daruwalla 2020]

Crystal structure:
- iron-bound enzyme in complex with 3-hydroxy-beta-apo-12'-carotenal, sitting drop vapor diffusion method, using 0.1 M MES-NaHOH, pH 6.0, 0.1 M NaCl. 22% (v/v) Sokalan PA 25 CL and 22% (w/v) xylitol. Cobalt-bound enzyme in complex with 3-hydroxy-beta-apo-12'-carotenal, sitting drop vapor diffusion method, using 0.1 M MES-NaOH, pH 6.0, 0.1 M NaCl, 22% (v/v) Sokalan PA 25 CL, 5% (v/v) glycerol and 10-13% (w/v) xylitol; Candidatus Nitrosotalea devanaterra [Daruwalla 2020]

Cloning:
- expressed in Escherichia coli T7 Express cells; Candidatus Nitrosotalea devanaterra [Daruwalla 2020]
- expression in Escherichia coli; Fusarium fujikuroi [Prado-Cabrero 2007]

Purification:
- HiTrap Q column chromatography, MonoQ column chromatography, and Superdex 200 gel filtration; Candidatus Nitrosotalea devanaterra [Daruwalla 2020]

Names used:
- carotenoid cleavage dioxygenase; Candidatus Nitrosotalea devanaterra [Daruwalla 2020]
- CarT; Fusarium fujikuroi [Prado-Cabrero 2007]
- CCD; Candidatus Nitrosotalea devanaterra [Daruwalla 2020]
- torulene oxygenase; Fusarium fujikuroi [Prado-Cabrero 2007]

KM (mM):
- 11 8'-apo-beta-carotenol; Rattus norvegicus [Dmitrovskii 1997]
- 2 8'-apo-beta-carotenol; Oryctolagus cuniculus [Dmitrovskii 1997]

Organism:
- rabbit [Dmitrovskii 1997]
- rat [Dmitrovskii 1997]

Specific activity (µmol/min/mg):
- 0.000001 from liver; Rattus norvegicus [Dmitrovskii 1997]
- 0.000002 from intestinal mucosa preparation; Rattus norvegicus [Dmitrovskii 1997]
- 0.000003 from liver; Oryctolagus cuniculus [Dmitrovskii 1997]
- 0.00002 from intestinal mucosa preparation; Oryctolagus cuniculus [Dmitrovskii 1997]

Temperature Stability [°C]:
- 52 30% of control activity after heating to 52°C for 3 min; Rattus norvegicus, Oryctolagus cuniculus [Dmitrovskii 1997]

pH Optimum:
- 8; Rattus norvegicus, Oryctolagus cuniculus [Dmitrovskii 1997]

References:
[Dmitrovskii 1997] Dmitrovskii, A.A.; Gessler, N.N.; Gomboeva, S.B.; Ershov, Y.V.; Bykhovsky, V.Y. Enzymatic oxidation of beta-apo-8'-carotenol to beta-apo-14'-carotenal by an enzyme different from beta-carotene-15-15'-dioxygenase (1997), Biochemistry (Moscow), 62, 787-792.
[Prado-Cabrero 2007] Prado-Cabrero, A.; Estrada, A.F.; Al-Babill, S.; Avalos, J. Identification and biochemical characterization of a novel carotenoid oxygenase: elucidation of the cleavage step in the Fusarium carotenoid pathway (2007), Mol. Microbiol., 64, 448-460.
[Daruwalla 2020] Daruwalla, A.; Zhang, J.; Lee, H.J.; Khadka, N.; Farquhar, E.R.; Shi, W.; von Lintig, J.; Kiser, P.D. Structural basis for carotenoid cleavage by an archaeal carotenoid dioxygenase (2020), Proc. Natl. Acad. Sci. USA, 117, 19914-19925 .